2-(2-(4-phenoxy-2-propylphenoxy)ethyl)indole-5-acetic acid
Mus musculus, Comparative Toxicogenomics Database, MeSH C483845

2-(2-(4-phenoxy-2-propylphenoxy)ethyl)indole-5-acetic acid affects the expression of mRNA:
- Slmap (PMID 15764684)

Interactions in context:
- RXRA protein results in increased susceptibility to 2-(2-(4-phenoxy-2-propylphenoxy)ethyl)indole-5-acetic acid (PMID 17259670)
